Organism: Homo sapiens
Source: HGNC, mainclass

Members (25):
1. CAPN15, EWSR1, FUS, MDM2, MDM4, NEIL3, NPLOC4, NUP153, RANBP2, RBCK1, RBM10, RBM5, RNF31, RYBP, SHARPIN, TAB2, TAB3, TAF15, TEX13A, TEX13C, TEX13D, YAF2, ZRANB1, ZRANB2, ZRANB3

Category: Zinc fingers RANBP2-type